Pathway figure: The fatty acid (FA) synthesis in different cell types
Paper: Hypoxia Pathway Proteins As Central Mediators of Metabolism in the Tumor Cells and Their Microenvironment. Sundary Sormendi, et al. Front Immunol. 2018;9:40. PMC5796897, F3
Text mining of the figure suggests these Homo sapiens genes: ACLY, FASN, CD36, LPL, TG

Caption: Schematic representation of the fatty acid (FA) synthesis in different cell types. Cancer cells (CC: orange) show increased expression of ACCS2 favoring conversion of pyruvate to acetyl-coA as well as fatty acid synthase (FASN) for conversion of malonyl-coA to FA. The latter, is also overexpressed in M2 macrophages (blue). CCs can also obtain FA from exogenous sources via converting triglycerides (TG) into FA, which are taken up by the CD36 transporter. Overexpression of monoacylglycerol lipase (MAGL) in CC is related to synthesis of lipids involved in cell signaling. Increased expression of SCD1 in CC balances higher presence of unsaturated FA essential for maintenance of ER homeostasis. Enhanced expression of ACC1 shifts T cell differentiation toward T regulatory cells (Treg: dark green).
